Organism: Cupriavidus necator (strain ATCC 17699 / DSM 428 / KCTC 22496 / NCIMB 10442 / H16 / Stanier 337) (Ralstonia eutropha)

Sub-pathway: N-acetyl-alpha-D-glucosamine 1-phosphate from alpha-D-glucosamine 6-phosphate (route II)
Step 2 of 2: Bifunctional protein GlmU, gene glmU (H16_A0262), UniProt Q0KF07, EC 2.7.7.23, 2.3.1.157
  alpha-D-glucosamine 1-phosphate + acetyl-CoA = N-acetyl-alpha-D-glucosamine 1-phosphate + CoA + H(+) [RHEA:13725]
  N-acetyl-alpha-D-glucosamine 1-phosphate + UTP + H(+) = UDP-N-acetyl-alpha-D-glucosamine + diphosphate [RHEA:13509]
  Cofactors: Mg(2+)
  Location: Cytoplasm
  Function: Catalyzes the last two sequential reactions in the de novo biosynthetic pathway for UDP-N-acetylglucosamine (UDP-GlcNAc). The C-terminal domain catalyzes the transfer of acetyl group from acetyl coenzyme A to glucosamine-1-phosphate (GlcN-1-P) to produce N-acetylglucosamine-1-phosphate (GlcNAc-1-P), which is converted into UDP-GlcNAc by the transfer of uridine 5-monophosphate (from uridine 5-triphosphate), a reaction catalyzed by the N-terminal domain.
  Evidence for the pathway: by sequence model

Sub-pathway: UDP-N-acetyl-alpha-D-glucosamine from N-acetyl-alpha-D-glucosamine 1-phosphate
Step 1 of 1: Bifunctional protein GlmU, gene glmU (H16_A0262), UniProt Q0KF07, EC 2.7.7.23, 2.3.1.157
  alpha-D-glucosamine 1-phosphate + acetyl-CoA = N-acetyl-alpha-D-glucosamine 1-phosphate + CoA + H(+) [RHEA:13725]
  N-acetyl-alpha-D-glucosamine 1-phosphate + UTP + H(+) = UDP-N-acetyl-alpha-D-glucosamine + diphosphate [RHEA:13509]
  Cofactors: Mg(2+)
  Location: Cytoplasm
  Function: Catalyzes the last two sequential reactions in the de novo biosynthetic pathway for UDP-N-acetylglucosamine (UDP-GlcNAc). The C-terminal domain catalyzes the transfer of acetyl group from acetyl coenzyme A to glucosamine-1-phosphate (GlcN-1-P) to produce N-acetylglucosamine-1-phosphate (GlcNAc-1-P), which is converted into UDP-GlcNAc by the transfer of uridine 5-monophosphate (from uridine 5-triphosphate), a reaction catalyzed by the N-terminal domain.
  Evidence for the pathway: by sequence model

Pathway: UDP-N-acetyl-alpha-D-glucosamine biosynthesis (nucleotide-sugar biosynthesis) in Cupriavidus necator (strain ATCC 17699 / DSM 428 / KCTC 22496 / NCIMB 10442 / H16 / Stanier 337) (Ralstonia eutropha).
